Organism: Bacillales
Source: RegPrecise 3
Regulator type: Transcription factor
Regulation mode: repressor
Genomes: Bacillus clausii KSM-K16 (6 genes); Oceanobacillus iheyensis HTE831 (6 genes); Bacillus subtilis subsp. subtilis str. 168 (3 genes); Bacillus halodurans C-125 (6 genes); Bacillus licheniformis DSM 13 (7 genes)
Most common sites: GAATTAGTAGTAACAACTTT, AAATAGGTAGTTACAAATTT, TGATTAGTAATTACAAATAT, ATATTTGTAATTACTAATCA, AAATTTGTAACTACCTATTT, AAATTTGTTATAACACAATT

Regulated gene orthologs, most conserved first:
- licH (Cytoplasmic 6-phospho-beta-glucosidase (EC 3.2.1.86)): 4 of 5 genomes (ABC0643, OB2273, BH0912, BLi00335)
- ywbA (PTS system, predicted N-acetylglucosamine oligosaccharide-specific IIC component (EC 2.7.1.69)): 4 of 5 genomes (ABC0642, OB2274, BH0911, BLi00334)
- ywbB (PTS system, predicted N-acetylglucosamine oligosaccharide-specific IIA component (EC 2.7.1.69)): 4 of 5 genomes (ABC0641, OB2275, BH0910, BLi00333)
- ywbC (PTS system, predicted predicted N-acetylglucosamine oligosaccharide-specific IIB component (EC 2.7.1.69)): 4 of 5 genomes (ABC0640, OB2276, BH0909, BLi00332)
- chiA (Chitinase (EC 3.2.1.14)): 3 of 5 genomes (ABC0646, BH0916, BLi00338)
- gamR (Predicted transcriptional regulator of glucosamine utilization, GntR family): 3 of 5 genomes (OB2272, BSU02370, BLi00336)
- gamA (Glucosamine-6-phosphate deaminase (EC 3.5.99.6)): 1 of 5 genomes (BSU02360)
- gamP (PTS system, Glucosamine-specific IIB component (EC 2.7.1.69) / PTS system, Glucosamine-specific IIC component (EC 2.7.1.69) / PTS system, Glucosamine-specific IIA component (EC 2.7.1.69)): 1 of 5 genomes (BSU02350)
- BH0913 (Predicted chitooligosaccharide deacetylase): 1 of 5 genomes (BH0913)

Regulog: GamR - Bacillales
Biological process: Glucosamine utilization
Effector: Glucosamine-6-phosphate
Regulator family: GntR/Others
